N-Methyl-Ornithine-Lipid (cpd36116) in ModelSEED biochemistry

formula C12H20N2O5R2, charge 0; SMILES *CC(=O)O[C@H](C*)CC(=O)N[C@@H](CCC[NH2+]C)C(=O)[O-]

Synonyms: an N-methylornithine lipid

MetaCyc N-Methyl-Ornithine-Lipid

Formed in:
- S-Adenosyl-L-methionine + ORNITHINE-LIPIDS <=> S-Adenosyl-homocysteine + H+ + N-Methyl-Ornithine-Lipid (rxn41702)
Consumed in:
- S-Adenosyl-L-methionine + N-Methyl-Ornithine-Lipid <=> S-Adenosyl-homocysteine + H+ + NN-Dimethyl-Ornithine-Lipid (rxn42736)